MNXR160254: Phosphatidate phosphatase(16:1(9Z)/18:2(9Z,12Z))

Reaction: 1,2-Diacyl-sn-glycerol(16:1(9Z)/18:2(9Z,12Z)) + phosphate = 1-9-hexadecenoyl-2-9,12-octadecadienoyl-sn-glycerol-3-phosphate + H2O
Not balanced or not checked.

The same reaction in each source database:
- BiGG PAPA_HDE_LNA_c (Phosphatidate phosphatase(16:1(9Z)/18:2(9Z,12Z))): Phosphate + 1,2-Diacyl-sn-glycerol(16:1(9Z)/18:2(9Z,12Z)) = H2O H2O + 1-9-hexadecenoyl-2-9,12-octadecadienoyl-sn-glycerol-3-phosphate
